Candidate Homo sapiens genes, from OCR of the figure and alias matching: VCAM1, ICAM1, RHOA, TLR4, MYD88, IL1B, CDH5

Caption: Oxidative stress and activation of CEC. With the vascular risk factors, NOX-2 is the main source of ROS in CECs. With the effect of ROS, ADMA will accumulate and arginase activated, both of which will reduce NO production and increase OONO- via inhibiting eNOS. Together with a large amount of NO due to activation of TLR/MyD88/NF-κB pathway, OONO- can be produced and attenuate the sensitivity of sGC, making the malfunctioning of VSMC vasodilation. NF-κB pathway is an important upstream mechanism of the expression of pro-inflammatory factors. ROS could also enhance MMP expression and activate RhoA/pMLC pathway through PTK or PI3K/Akt signaling and consequentially relocate or degrade TJs and AJs, resulting to high paracellular permeability of CECs. The elevated TNF-α promotes the expression of ICAM-1,VCAM-1 and P-selectin, which helps in leucocyte adhesion to CECs and penetration into brain. (AJs, adherent junctions; AMDA, asymmetric dimethylarginine; AKT, protein kinase B; ANGII, angiotensin II; CEC: cerebrovascular endothelial cell; DDAH, dimethylarginine dimethylaminohydrolase; eNOS, endothelial nitric oxide synthase; GSH, glutathione; ICAM-1, intercellular adhesion molecule-1; iNOS, inducible nitric oxide synthase; MLCP, myosin light chain phosphorylatase; MMPs, metalloproteins; MnSOD, manganese-dependent superoxide dismutase; MyD88, myeloid differential protein-88; NF-κB, nuclear factor-κB; NO, nitric oxide; NOX-2, nicotinamide adenine dinucleotide phosphate oxidase 2; OONO-, peroxynitrite; PI3K, phosphoinositol 3 kinase; pMLC, phosphorylated myosin light chain; PTK, protein tyrosine kinase; RhoA, Ras homolog gene family member A; ROS, reactive oxygen species; sGC, soluble guanylate cyclase; TJs, tight junctions; TLR4, Toll-like receptor 4; TNF-α, tumor necrosis factor-α; VCAM-1, vascular cell adhesion molecule-1; VE-cadherin, vascular endothelial cadherin; VSMC, vascular smooth muscle cell; ZO-1, zonula occludens 1).
Paper: Dysfunction of Cerebrovascular Endothelial Cells: Prelude to Vascular Dementia. Feixue Wang, et al. Front Aging Neurosci. 2018;10:376. PMC6250852, FIGURE 1
Pathway figure: Oxidative stress and activation of Cerebrovascular Endothelial Cells
